MTRNR2L10 (MT-RNR2-like 10)
Signalling relations curated in SPIKE. Organism: Homo sapiens.

- Member of: Humanin (family)